ATOX1
Organism: Homo sapiens
Identifier: O00244
Protein name: Copper transport protein ATOX1

Regulation collected from pathway and interaction resources:
- AR (Androgen receptor) regulates transcription of ATOX1 [HTRIdb; PMID 20610535]
- GATA3 (Trans-acting T-cell-specific transcription factor GATA-3) induces transcription of ATOX1 [HTRI, HTRIdb, DoRothEA confidence D; PMID 19559773]
- Binding partners, no direction known: ATOX1 [HINT, HPRD; PMID 10966647, 19807176, 26327386, 27305454, 36291703]; ATP7A [BioGRID, HINT, HPRD, Lit-BM-17, MPPI; PMID 12679332, 10497213, 10557326, 19453293, 31283225]; ATP7B [HINT, HPRD, Lit-BM-17, MPPI; PMID 10497213, 10557326, 12968035, 16573520, 12763797, 17919502]; FAM118A [HuRI, InnateDB, IntAct; PMID 25416956, 32296183]

Intercellular roles and location: intracellular